OR2D3 (Homo sapiens): relations recorded in Comparative Toxicogenomics Database

OR2D3 is affected by all-trans-retinoic acid [PMID 33167477]; atrazine [PMID 22378314]; benzo[a]pyrene [PMID 27901495]; bisphenol A [PMID 31601247]; fulvestrant [PMID 31601247].